Organism: Pseudomonas putida (strain ATCC 700007 / DSM 6899 / JCM 31910 / BCRC 17059 / LMG 24140 / F1)

Member: Elongation factor P, gene efp (Pput_3856), UniProt A5W770
  Location: Cytoplasm
  Function: Involved in peptide bond synthesis. Stimulates efficient translation and peptide-bond synthesis on native or reconstituted 70S ribosomes in vitro. Probably functions indirectly by altering the affinity of the ribosome for aminoacyl-tRNA, thus increasing their reactivity as acceptors for peptidyl transferase.
  Evidence for the pathway: by sequence model

Pathway: polypeptide chain elongation (protein biosynthesis) in Pseudomonas putida (strain ATCC 700007 / DSM 6899 / JCM 31910 / BCRC 17059 / LMG 24140 / F1).
